Relations of Homo sapiens CAT in PhosphoSitePlus, through Pathway Commons

CAT has its phosphorylation controlled by ABL1 [PMID 12777400, 16946300, 17360941, 18083107, 21253578, 21552520]; ABL2 [PMID 12777400, 16946300, 17360941, 18083107, 21253578, 21552520]; PRKCD [PMID 24211614].